# WWP1#WWP2

Organism: Homo sapiens
Source: UbiBrowser, known E3 ligase substrates

E3 family: HECT

Substrates (1):
- TP73 (tumor protein p73): WWP2-WWP1 ubiquitin ligase complex coordinated by PPM1G maintains the balance between cellular p73 and DeltaNp73 levels; PMID 25071155
